Reduced flavodoxin
KEGG compound C02745

Reactions
* 16 ATP + Nitrogen + 4 Reduced flavodoxin + 16 H2O <=> 16 Orthophosphate + 16 ADP + 4 Oxidized flavodoxin + 2 Ammonia + Hydrogen (R05186, EC 1.19.6.1)
* 1,8-Cineole + Reduced flavodoxin + Oxygen <=> 6-endo-Hydroxycineole + Oxidized flavodoxin + H2O (R08784, EC 1.14.14.133, 1.14.13.156)
* Long-chain acyl-[acyl-carrier protein] + 2 Reduced flavodoxin + 3 Oxygen <=> Pimeloyl-[acyl-carrier protein] + n-Alkanal + 2 Oxidized flavodoxin + 3 H2O (R10123, EC 1.14.14.46)
* 1-Hydroxy-2-methyl-2-butenyl 4-diphosphate + H2O + Oxidized flavodoxin <=> 2-C-Methyl-D-erythritol 2,4-cyclodiphosphate + Reduced flavodoxin (R10859, EC 1.17.7.3)
* Pyruvate + CoA + Oxidized flavodoxin <=> Acetyl-CoA + CO2 + Reduced flavodoxin (R10866, EC 1.2.8.1, 1.2.7.-)
* Reduced flavodoxin + NADP+ <=> Oxidized flavodoxin + NADPH + H+ (R11485, EC 1.19.1.1)
* 2 S-Adenosyl-L-methionine + Heme + 2 Reduced flavodoxin <=> S-Adenosyl-L-homocysteine + L-Methionine + 5'-Deoxyadenosine + Anaerobilin + Fe2+ + 2 Oxidized flavodoxin (R11700, EC 2.1.1.342)
* 2 L-Arginine + 3 Reduced flavodoxin + 4 Oxygen <=> 2 L-Citrulline + 2 Nitric oxide + 3 Oxidized flavodoxin + 4 H2O (R11711, EC 1.14.14.47)
* 2 L-Arginine + 2 Reduced flavodoxin + 2 Oxygen <=> 2 N(omega)-Hydroxyarginine + 2 Oxidized flavodoxin + 2 H2O (R11712, EC 1.14.14.47)
* 2 N(omega)-Hydroxyarginine + Reduced flavodoxin + 2 Oxygen <=> 2 L-Citrulline + 2 Nitric oxide + Oxidized flavodoxin + 2 H2O (R11713, EC 1.14.14.47)
* 2 S-Adenosyl-L-methionine + Menaquinone + Reduced flavodoxin <=> S-Adenosyl-L-homocysteine + L-Methionine + 5'-Deoxyadenosine + 8-Methylmenaquinone + Oxidized flavodoxin (R12238, EC 2.1.1.350)
* 2 S-Adenosyl-L-methionine + 2-Demethylmenaquinone + Reduced flavodoxin <=> S-Adenosyl-L-homocysteine + L-Methionine + 5'-Deoxyadenosine + 2-Demethyl-8-methylmenaquinone + Oxidized flavodoxin (R12239, EC 2.1.1.350)

Cross-references
* PubChem: 5705
